Dicumarol
Homo sapiens, Comparative Toxicogenomics Database, MeSH D001728

Dicumarol results in decreased activity of protein:
- VKORC1, VKORC1L1 (PMID 29581108)
- MAPK10 (PMID 10531305)
- NQO1 (PMID 11154737)

Dicumarol results in decreased expression of protein:
- NQO1 (PMID 17979524)
- TP53 (PMID 22692362)

Dicumarol binds to protein:
- ALB (PMID 62049)

Dicumarol results in increased phosphorylation of protein:
- RB1 (PMID 15896341)

Dicumarol results in increased degradation of protein:
- TP53 (PMID 14634213)

Interactions in context:
- Dicumarol inhibits the reaction [2,5-diaziridinyl-3-(hydroxymethyl)-6-methyl-1,4-benzoquinone analog results in increased expression of ATM protein modified form] (PMID 26630137)
- Dicumarol inhibits the reaction [2,5-diaziridinyl-3-(hydroxymethyl)-6-methyl-1,4-benzoquinone analog results in decreased expression of CASP3 protein] (PMID 26630137)
- CAT protein results in decreased susceptibility to Dicumarol (PMID 17040906)
- [Dicumarol results in decreased activity of NQO1 protein] inhibits the reaction [Eugenol results in increased expression of CD86 protein] (PMID 21742781)
- Dicumarol inhibits the reaction [diaziquone results in increased expression of CDKN1A mRNA] (PMID 9343371)
- Dicumarol inhibits the reaction [Nicotinamide Mononucleotide inhibits the reaction [Hydrogen Peroxide results in increased expression of CDKN1A protein]] (PMID 37640247)
- Dicumarol inhibits the reaction [RB1CC1 protein results in increased expression of CDKN1A protein] (PMID 16061648)
- Dicumarol inhibits the reaction [Nicotinamide Mononucleotide inhibits the reaction [Hydrogen Peroxide results in increased expression of CDKN2A protein]] (PMID 37640247)
- Dicumarol inhibits the reaction [Ozone results in increased expression of CXCL8 mRNA] (PMID 19059883)
- Dicumarol inhibits the reaction [[CYP2E1 protein co-treated with Paraquat] results in increased expression of KLF6 protein] (PMID 22486562)
- Dicumarol inhibits the reaction [[CYP2E1 protein co-treated with Vitamin K 3] results in increased expression of KLF6 protein] (PMID 22486562)
- Dicumarol binds to and results in increased activity of GPR35 protein (PMID 20919992)
- Dicumarol inhibits the reaction [1-nitropyrene results in increased expression of HSPA5 protein] (PMID 19460413)
- Dicumarol inhibits the reaction [IGF1 protein results in increased phosphorylation of JUN protein] (PMID 11278392)
- Dicumarol inhibits the reaction [IL1B protein results in increased expression of TP53 protein] (PMID 17959154)
- Dicumarol inhibits the reaction [TNF protein results in increased phosphorylation of JUN protein] (PMID 17669387)
- Dicumarol inhibits the reaction [TNF protein results in increased phosphorylation of MAPK1 protein] (PMID 17669387)
- Dicumarol inhibits the reaction [Anisomycin results in increased activity of MAPK10 protein] (PMID 10531305)
- Dicumarol inhibits the reaction [Sorbitol results in increased activity of MAPK10 protein] (PMID 10531305)
- Dicumarol inhibits the reaction [TRAF2 protein results in increased activity of MAPK10 protein] (PMID 10531305)
- NQO1 protein inhibits the reaction [Dicumarol results in decreased activity of MAPK10 protein] (PMID 10531305)
- Dicumarol inhibits the reaction [TNF protein results in increased phosphorylation of MAPK3 protein] (PMID 17669387)
- Dicumarol inhibits the reaction [Adenosine Diphosphate results in increased phosphorylation of MAPK8 protein] (PMID 24466103)
- Dicumarol inhibits the reaction [Arsenic Trioxide results in increased activity of MAPK8 protein] (PMID 14701702)
- Dicumarol inhibits the reaction [Adenosine Diphosphate results in increased phosphorylation of MAPK9 protein] (PMID 24466103)
- Dicumarol inhibits the reaction [TNF protein results in increased expression of and results in increased secretion of MMP9 protein] (PMID 17669387)
- Dicumarol inhibits the reaction [TNF protein results in increased expression of MMP9 mRNA] (PMID 17669387)
- hydroquinone inhibits the reaction [Dicumarol inhibits the reaction [TNF protein results in increased expression of and results in increased secretion of MMP9 protein]] (PMID 17669387)
- Dicumarol inhibits the reaction [Lipopolysaccharides results in increased activity of NFKB1 protein] (PMID 10531305)
- Dicumarol inhibits the reaction [TNF protein results in increased activity of NFKB1 protein] (PMID 10531305)
- [aristolochic acid I co-treated with Dicumarol] results in increased expression of NQO1 protein (PMID 33938965)
- aristolochic acid I inhibits the reaction [Dicumarol results in decreased activity of NQO1 protein] (PMID 33938965)
- Dicumarol inhibits the reaction [[arsenite results in increased expression of NQO1 protein] which results in increased susceptibility to Mitomycin] (PMID 16494910)
- Dicumarol inhibits the reaction [NQO1 protein results in decreased susceptibility to arsenite] (PMID 16494910)
- Dicumarol inhibits the reaction [NQO1 protein results in increased metabolism of Mitomycin] (PMID 1701346)
- Dicumarol inhibits the reaction [NQO1 protein results in increased reduction of 2,6-Dichloroindophenol] (PMID 29281794)
- Dicumarol inhibits the reaction [TP53 protein binds to NQO1 protein] (PMID 14634213)
- [Dicumarol results in decreased activity of NQO1 protein] which results in decreased activity of diaziquone (PMID 2113030)
- [Dicumarol results in decreased activity of NQO1 protein] which results in decreased susceptibility to Mitomycin (PMID 15655414)
- [Dicumarol results in decreased activity of NQO1 protein] which results in decreased susceptibility to Streptonigrin (PMID 15655414)
- NQO1 protein affects the susceptibility to Dicumarol (PMID 10531305)
- Dicumarol inhibits the reaction [RB1CC1 protein results in increased expression of TP53 protein] (PMID 16061648)
- Dicumarol inhibits the reaction [RB1CC1 protein results in increased stability of TP53 protein] (PMID 16061648)
- Dicumarol inhibits the reaction [Lipopolysaccharides results in increased activity of RELA protein] (PMID 10531305)
- Dicumarol inhibits the reaction [TNF protein affects the localization of RELA protein] (PMID 17669387)
- Dicumarol inhibits the reaction [TNF protein results in increased activity of RELA protein] (PMID 10531305)
- SOD2 protein results in decreased susceptibility to Dicumarol (PMID 17040906)
- Dicumarol inhibits the reaction [2,5-diaziridinyl-3-(hydroxymethyl)-6-methyl-1,4-benzoquinone analog results in increased expression of TP53 protein] (PMID 26630137)
- Dicumarol inhibits the reaction [2,5-diaziridinyl-3-(hydroxymethyl)-6-methyl-1,4-benzoquinone analog results in increased expression of TP53 protein modified form] (PMID 26630137)
- Dicumarol inhibits the reaction [VKORC1 protein results in increased reduction of Vitamin K 1] (PMID 29581108)
- Dicumarol inhibits the reaction [VKORC1L1 protein results in increased reduction of Vitamin K 1] (PMID 29581108)

Effects on cell and tissue processes:
- Dicumarol inhibits the reaction [Arsenic Trioxide results in increased apoptotic process], in Blood, Cell Line, Tumor (PMID 14701702)
- Dicumarol inhibits the reaction [IGF1 protein results in decreased apoptotic process], in Lymphocytes, Cell Line (PMID 11278392)
- Dicumarol results in increased apoptotic process, in Breast, Cell Line, Tumor (PMID 11278392)
- Dicumarol results in increased apoptotic process, in Pancreas, Cell Line, Tumor (PMID 15240547)
- Dicumarol results in increased apoptotic process, in Prostate, Cell Line, Tumor (PMID 24530478)
- [Dicumarol co-treated with aminochrome 1] results in increased cell death, in Brain, Astrocytes, Cell Line, Tumor (PMID 27168424)
- Dicumarol inhibits the reaction [Mitomycin results in increased cell death], in HT29 Cells (PMID 1701346)
- Dicumarol promotes the reaction [Vitamin K 3 results in increased cell death], in Pancreas, Cell Line, Tumor (PMID 15240547)
- GSTM2 protein affects the reaction [[Dicumarol co-treated with aminochrome 1] results in increased cell death], in Brain, Astrocytes, Cell Line, Tumor (PMID 27168424)
- Dicumarol promotes the reaction [aristolochic acid I results in decreased cellular metabolic process], in Urinary Bladder, Cell Line, Tumor (PMID 33938965)
- Dicumarol promotes the reaction [[aristolochic acid I results in increased cellular response to DNA damage stimulus] which results in increased abundance of 7-(deoxyadenosin-N(6)-yl)aristolactam I analog], in Urinary Bladder, Cell Line, Tumor (PMID 33938965)
- Dicumarol inhibits the reaction [NQO1 protein inhibits the reaction [[[GSTP1 protein co-treated with Glutathione] results in increased metabolism of amodiaquine quinoneimine] which results in increased glutathione derivative biosynthetic process]], in Microsomes, Liver (PMID 28478157)
- Dicumarol inhibits the reaction [NQO1 protein inhibits the reaction [[[GSTP1 protein co-treated with Glutathione] results in increased metabolism of desethylamodiaquine] which results in increased glutathione derivative biosynthetic process]], in Microsomes, Liver (PMID 28478157)
- Dicumarol inhibits the reaction [2,5-diaziridinyl-3-(hydroxymethyl)-6-methyl-1,4-benzoquinone analog results in increased positive regulation of apoptotic process], in Lung, Cell Line, Tumor (PMID 26630137)
- Dicumarol promotes the reaction [duroquinone results in increased positive regulation of cell death], in Lung, Cell Line, Tumor (PMID 26630137)
- Dicumarol promotes the reaction [Plant Extracts results in increased positive regulation of cell death], in Gingiva, Keratinocytes, Cells, Cultured (PMID 25051199)
- Dicumarol inhibits the reaction [Adenosine Diphosphate results in decreased positive regulation of mitochondrial membrane potential], in Blood Platelets (PMID 24466103)
- Dicumarol inhibits the reaction [Plant Extracts results in increased positive regulation of prostaglandin biosynthetic process], in Gingiva, Keratinocytes, Cells, Cultured (PMID 25051199)
- Dicumarol inhibits the reaction [Nicotinamide Mononucleotide inhibits the reaction [Hydrogen Peroxide results in decreased regulation of actin cytoskeleton organization]], in Human Umbilical Vein Endothelial Cells (PMID 37640247)
- Dicumarol results in increased response to oxidative stress, in Pancreas, Cell Line, Tumor (PMID 15240547)
